Organism: Bradyrhizobium japonicum USDA 110
Source: RegPrecise 3
Regulator type: Transcription factor
Size: 1 genes in 1 operons
Method: comparative genomics reconstruction; positions are relative to the first gene's start codon

Regulated operons:
- pdxO. Site: AATTGGTC-(16)-AATTGGCA-(8)-GACCAAAT at -97 (score 12.5). Genes: pdxO (blr4155): Pyridoxamine 5'-phosphate oxidase-related, FMN-binding protein.

Regulon: PdxW regulon
Biological process: Pyridoxine/pyridoxal homeostasis
Effector: Pyridoxal-5-phosphate
Regulator family: GntR/MocR
Regulator locus tag: bll4154
Regulog: PdxW - Rhizobiales
